MNXR205222: reaction in the MetaNetX namespace

Reaction: GDP + molybdopterin = hyodeoxycholate + GDP-L-fucose
Not balanced or not checked.
Compounds:
- GDP (MNXM1103285; chebi:58189), C10H12N5O11P2, charge -3, SMILES NC1=NC2=C(N=CN2[C@@H]2O[C@H](COP(=O)([O-])OP(=O)([O-])[O-])[C@@H](O)[C@H]2O)C(=O)N1
- molybdopterin (MNXM1365590; chebi:58698), C10H11N5O6PS2, charge -3, SMILES NC1=NC2=C(N[C@H]3C(S)=C([S-])[C@@H](COP(=O)([O-])[O-])O[C@H]3N2)C(=O)N1
- hyodeoxycholate (MNXM1108052; chebi:58875), C24H39O4, charge -1, SMILES C[C@H](CCC(=O)[O-])[C@H]1CC[C@H]2[C@@H]3C[C@H](O)[C@@H]4C[C@H](O)CC[C@]4(C)[C@H]3CC[C@]12C
- GDP-L-fucose (MNXM1364175; chebi:17009), C16H25N5O15P2, charge 0, SMILES C[C@@H]1OC(OP(=O)(O)OP(=O)(O)OC[C@H]2O[C@@H](N3C=NC4=C3N=C(N)NC4=O)[C@H](O)[C@@H]2O)[C@@H](O)[C@H](O)[C@@H]1O

The same reaction in each source database:
- VMH HMR_0908: GDP-L-fucose(2-) + Lactoisooctaosylceramide ((Gal)4 (Glc)1 (GlcNAc)3 (Cer)1) => GDP + Monofucosyllactoisooctaosylceramide
